Transport systems of one family in the Transporter Classification Database (Recognized transporters of unknown biochemical mechanism).

Substrates: anion

Name of this entry: The Outer Membrane Anion Porin, TsaT (TsaT) Family (TC 9.A.56).